Respiratory dehydrogenases 1

Functional roles, each with the reactions it catalyses.

L-lactate dehydrogenase (EC 1.1.1.27)
  rxn00145: 2 Cytochrome c3+ + L-Lactate <=> Pyruvate + 2 Cytochrome c2+
  rxn00499: NAD + L-Lactate <=> NADH + Pyruvate + H+
  rxn08792: L-Lactate + Ubiquinone-8 => Pyruvate + Ubiquinol-8
  rxn08793: L-Lactate + Menaquinone 8 <=> Pyruvate + Menaquinol 8
D-lactate dehydrogenase (EC 1.1.1.28)
  rxn00146: 2 Cytochrome c3+ + D-Lactate <=> Pyruvate + 2 Cytochrome c2+
  rxn00500: NAD + D-Lactate <=> NADH + Pyruvate + H+
  rxn08783: D-Lactate + Ubiquinone-8 => Pyruvate + Ubiquinol-8
NADH dehydrogenase (EC 1.6.99.3)
  rxn08971: NADH + H+ + Menaquinone 8 <=> NAD + Menaquinol 8
  rxn08975: NADH + H+ + Ubiquinone-8 => NAD + Ubiquinol-8
  rxn08976: NADH + H+ + 2-Demethylmenaquinone 8 <=> NAD + 2-Demethylmenaquinol 8
Aerobic glycerol-3-phosphate dehydrogenase (EC 1.1.5.3)
  rxn00616: Glycerone-phosphate + FADH2 => FAD + Glycerol-3-phosphate
  rxn08556: Glycerol-3-phosphate + Ubiquinone-8 => Glycerone-phosphate + Ubiquinol-8
  rxn08557: Glycerol-3-phosphate + Menaquinone 8 <=> Glycerone-phosphate + Menaquinol 8
  rxn08558: Glycerol-3-phosphate + 2-Demethylmenaquinone 8 <=> Glycerone-phosphate + 2-Demethylmenaquinol 8
Anaerobic glycerol-3-phosphate dehydrogenase subunit A (EC 1.1.5.3)
  rxn00616: Glycerone-phosphate + FADH2 => FAD + Glycerol-3-phosphate
  rxn08556: Glycerol-3-phosphate + Ubiquinone-8 => Glycerone-phosphate + Ubiquinol-8
  rxn08557: Glycerol-3-phosphate + Menaquinone 8 <=> Glycerone-phosphate + Menaquinol 8
  rxn08558: Glycerol-3-phosphate + 2-Demethylmenaquinone 8 <=> Glycerone-phosphate + 2-Demethylmenaquinol 8
Anaerobic glycerol-3-phosphate dehydrogenase subunit B (EC 1.1.5.3)
  rxn00616: Glycerone-phosphate + FADH2 => FAD + Glycerol-3-phosphate
  rxn08556: Glycerol-3-phosphate + Ubiquinone-8 => Glycerone-phosphate + Ubiquinol-8
  rxn08557: Glycerol-3-phosphate + Menaquinone 8 <=> Glycerone-phosphate + Menaquinol 8
  rxn08558: Glycerol-3-phosphate + 2-Demethylmenaquinone 8 <=> Glycerone-phosphate + 2-Demethylmenaquinol 8
D-amino acid dehydrogenase small subunit (EC 1.4.99.1)
  rxn08291: H2O + FAD + D-Alanine <=> NH3 + Pyruvate + FADH2
Proline dehydrogenase (EC 1.5.99.8) (Proline oxidase)
  rxn02359: H+ + FADH2 + 3-Hydroxy-L-1-pyrroline-5-carboxylate => FAD + trans-4-Hydroxy-L-proline
  rxn09188: H+ + FADH2 + 1-Pyrroline-5-carboxylate => FAD + L-Proline
Methylamine dehydrogenase heavy chain precursor (EC 1.4.99.3)
  rxn00431: H2O + Methanamine <=> NH3 + Formaldehyde + 2 H+
Methylamine dehydrogenase light chain precursor (EC 1.4.99.3)
  rxn00431: H2O + Methanamine <=> NH3 + Formaldehyde + 2 H+
Methanol dehydrogenase large subunit protein (EC 1.1.99.8)
  rxn00847: Pyrroloquinoline-quinone + Methanol <=> Formaldehyde + PQQH2
Glycerol dehydrogenase (EC 1.1.1.6)
  rxn00762: NAD + Glycerol <=> NADH + H+ + Glycerone
Glucose dehydrogenase, PQQ-dependent (EC 1.1.5.2)
  rxn10116: H2O [inside] + D-Glucose [inside] + Ubiquinone-8 [outside] => H+ [inside] + GLCN [inside] + Ubiquinol-8 [outside]

Class: Respiration > Electron donating reactions